ABCB7: pathway-derived functional interactions
Reactome functional interaction network. Organism: Homo sapiens.

ABCB7 acts on [activation] CIAPIN1, NDOR1, NUBP1, NUBP2.